OptFlux repository model iCY1106: Amino Acid Metabolism:Phenylalanine, tyrosine and tryptophan biosynthesis (Aromatic amino acids)
Organism: an organism that the file does not name
2 reactions and 1 gene.

- n-(5-phospho-d-ribosyl)anthranilate -> 1-(2-carboxyphenylamino)-1-deoxy-D-ribulose 5-phosphate in the cytoplasm. phosphoribosylanthranilate isomerase (EC 5.3.1.24), encoded by MA-334-434.
- H+ + 1-(2-carboxyphenylamino)-1-deoxy-D-ribulose 5-phosphate -> H2O + CO2 + 1-(indol-3-yl)glycerol 3-phosphate in the cytoplasm. indole-3-glycerol-phosphate synthase (EC 4.1.1.48), encoded by MA-334-434.